Caption: High-dose salicylates prevent tubular reabsorption of uric acid. Low-dose salicylates prevent tubular secretion of uric acid. Adapted from Medbullets [12]
Paper: Identifying Aspirin as a Contributing Factor to Persistent Gout: A Case Report. Alexander Muacevic, et al. Cureus. 2025 Jun 13;17(6). PMC12256091, F1
Pathway figure: Purine degradation pathway
